Pathway figure: Hypothetical cellular ‘COVID-19 inflammatory pathway” virus with the influx of neutrophils and monocytes/macrophages results in the hyperproduction of pro-inflammatory cytokines
Paper: Survival of COVID-19 patients requires precise immune regulation: The hypothetical immunoprotective role of nicotinic agonists. M. Allahverdi Khani, et al. Med Hypotheses. 2020 Oct;143:109871-109871. PMC7244420, F1
Text mining of the figure suggests these Homo sapiens genes: CHRNA4, ACE, CES2, TH

Caption: The hypothetical cellular ‘COVID-19 inflammatory pathway” virus with the influx of neutrophils and monocytes/macrophages results in the hyperproduction of pro-inflammatory cytokines. And “cytokine storm” occurs, weakened by the intensification of the immune system's inflammatory response. But it seems that ‘nicotinic anti-inflammatory pathway’ triggered by the α7 nAChR in immune cells during infection, bacterial components, or intracellular mediators trigger pro-inflammatory pathways that converge in the activation of the NF-kB, which will translocate into the nucleus and induce the transcriptional activation of a variety of inflammatory cytokines. Nicotine inhibits the production of pro-inflammatory cytokines in macrophages by mechanism dependent on the α7nAChR.
